Organism: Acetivibrio thermocellus (strain ATCC 27405 / DSM 1237 / JCM 9322 / NBRC 103400 / NCIMB 10682 / NRRL B-4536 / VPI 7372) (Clostridium thermocellum)

Member: Glucose-1-phosphate adenylyltransferase, gene glgC (Cthe_3166), UniProt A3DK82, EC 2.7.7.27
  alpha-D-glucose 1-phosphate + ATP + H(+) = ADP-alpha-D-glucose + diphosphate [RHEA:12120]
  Function: Involved in the biosynthesis of ADP-glucose, a building block required for the elongation reactions to produce glycogen. Catalyzes the reaction between ATP and alpha-D-glucose 1-phosphate (G1P) to produce pyrophosphate and ADP-Glc.
  Evidence for the pathway: by sequence model

Pathway: glycogen biosynthesis (glycan biosynthesis) in Acetivibrio thermocellus (strain ATCC 27405 / DSM 1237 / JCM 9322 / NBRC 103400 / NCIMB 10682 / NRRL B-4536 / VPI 7372) (Clostridium thermocellum).
